koranimine biosynthetic gene cluster from Bacillus sp. NK2003 (MIBiG BGC0000377)

Organism: Bacillus sp. NK2003 (NCBI taxon 1010692)
Biosynthetic class: NRPS, Type I
Locus: JF828091.1
Annotation: completeness unknown, quality questionable.

Compounds
- koranimine: C44H65N7O7, 803.4945 Da; SMILES [H][C@]1(N=C[C@@H](NC(=O)[C@@H](CC2=CC=CC=C2)NC(=O)[C@@H](NC(=O)[C@@H](CC2=CC=CC=C2)NC(=O)[C@@H](CC(C)C)NC(=O)[C@@H](CC(C)C)NC1=O)C(C)C)C(C)C)[C@@H](C)O; database ids npatlas:NPA0689

Assembly line
Modules named Unk have no recorded position, so they may be out of order or listed twice.
Module Unk01 on korA (NRPS type1): adenylation selecting threonine
Module Unk02 on korA (NRPS type1): adenylation selecting leucine
Module Unk03 on korB (NRPS type1): adenylation selecting phenylalanine [Structure-based inference [doi:10.1021/ja2015795]]
Module Unk04 on korC (NRPS type1): adenylation selecting phenylalanine [Structure-based inference [doi:10.1021/ja2015795]]
Module Unk05 on korD (NRPS type1): adenylation selecting valine

Genes, in cluster order
- AEC14345.1: Kfp
- AEC14352.1: hypothetical membrane protein
- korA (AEC14346.1): nonribosomal peptide synthetase. predicted role: biosynthetic; domain order AMP-binding - PP-binding - Condensation_LCL - AMP-binding - PCP - Epimerization - Condensation_DCL - PCP
- korB (AEC14347.1): nonribosomal peptide synthetase. predicted role: biosynthetic; domain order Condensation_LCL - AMP-binding - PCP - Epimerization
- korC (AEC14348.1): nonribosomal peptide synthetase. predicted role: biosynthetic; domain order NRPS-COM_Nterm - Condensation_DCL - PCP - PCP - Condensation_LCL - AMP-binding - PCP - Epimerization - Condensation_DCL
- korD (AEC14349.1): nonribosomal peptide synthetase. predicted role: biosynthetic; domain order AMP-binding - PCP - TD
- korTE (AEC14350.1): type II thioesterase. predicted role: biosynthetic, additional; domain order Thioesterase
- AEC14351.1: alpha/beta hydrolase. predicted role: biosynthetic, additional

References: PMID 21520944, doi:10.1021/ja2015795